Reaction: 1,2-Diacyl-sn-glycerol(14:0/18:0) (MNXM1091502) + CDP-choline (MNXM1103046) = Phosphatidylcholine(14:0/18:0) (MNXM1093705) + CMP (MNXM1103302)
Not balanced or not checked.
Compounds:
- 1,2-Diacyl-sn-glycerol(14:0/18:0) (MNXM1091502; biggM:12dgr140180)
- CDP-choline (MNXM1103046; chebi:58779), C14H25N4O11P2, charge -1, SMILES C[N+](C)(C)CCOP(=O)([O-])OP(=O)([O-])OC[C@H]1O[C@@H](N2C=CC(N)=NC2=O)[C@H](O)[C@@H]1O
- Phosphatidylcholine(14:0/18:0) (MNXM1093705; biggM:pc140180)
- CMP (MNXM1103302; chebi:60377), C9H12N3O8P, charge -2, SMILES NC1=NC(=O)N([C@@H]2O[C@H](COP(=O)([O-])[O-])[C@@H](O)[C@H]2O)C=C1

The same reaction in each source database:
- BiGG: CMP C9H12N3O8P + H+ + Phosphatidylcholine(14:0/18:0) = CDPcholine C14H25N4O11P2 + 1,2-Diacyl-sn-glycerol(14:0/18:0)

Names: CDP-choline: diacylglycerol choline phosphotransferase (14:0/18:0)

Source identifiers: BiGG CHOPT_MYRS_STC_c
MetaNetX MNXR155265
